F3 (MGI:MGI:88381)
GO-CAM causal activity model. Organism: Mus musculus.

Annotated activities:
- F3 acts causally upstream of or within blood coagulation [PMID 11511099]